One subsystem of Ankrah2021 - Genome scale metabolic model of Drosophila gut microbe Lactobacillus brevis (BioModels MODEL2002040005), a genome-scale metabolic model of Levilactobacillus brevis: 4 reactions and 4 genes.

1. Adenylosuccinate synthase, EC 6.3.4.4
   L-Aspartate + GTP + IMP => N6-(1,2-Dicarboxyethyl)-AMP + GDP + 2 H+ + Phosphate  (cytoplasm)
   Genes: LbDm2_1112

2. Adenylsuccinate lyase, EC 4.3.2.2
   N6-(1,2-Dicarboxyethyl)-AMP <=> AMP + Fumarate  (cytoplasm)
   Genes: LbDm2_1111

3. Adenylate kinase, EC 2.7.4.3
   AMP + ATP <=> 2 ADP  (cytoplasm)
   Genes: LbDm2_2700 or LbDm2_1649

4. Adenylate kinase (Inorganic triphosphate), EC 2.7.4.3
   AMP + Inorganic triphosphate <=> ADP + Diphosphate  (cytoplasm)
   Genes: LbDm2_2700

Subsystem: Purine metabolism (Adenosine ribonucleotide biosynthesis)